conserved hypothetical protein (PA5205); also called marC; ydeB

Organism: Pseudomonas aeruginosa PAO1
Location: Cytoplasmic Membrane